Pathway figure: RNA-Seq of Cyst Nematode Infestation of Potato (Solanum tuberosum L.): A Comparative Transcriptome Analysis of Resistant and Susceptible Cultivars
Paper: RNA-Seq of Cyst Nematode Infestation of Potato (Solanum tuberosum L.): A Comparative Transcriptome Analysis of Resistant and Susceptible Cultivars. Saranya Chandrasekar, et al. Plants (Basel). 2022 Apr;11(8):1008. PMC9025382, F6
Text mining of the figure suggests these Homo sapiens genes: FER, ERF, MYB

Caption: MapMan visualization of DEGs mapped to the biotic stress pathway in resistant Kufri Swarna (A) and susceptible Kufri Jyoti (B) in response to PCN infestation. DEGs are binned to MapMan functional categories and values are represented as log2 fold change values. Red represents upregulated DEGs and green represents downregulated DEGs. R, response; PR, pathogen-related.
